A KEGG ortholog group

[Functional classification]
KEGG Orthology (KO) > Not Included in Pathway or Brite > Poorly characterized > Function unknown

Name of this ortholog: uncharacterized protein
KEGG ortholog K08998

[Genes in model organisms]
Escherichia coli K-12 MG1655: yidD
Bacillus subtilis subsp. subtilis 168: ytjA
Oryza sativa japonica (Japanese rice): 4328936, 4351221
Mycobacterium tuberculosis H37Rv: Rv3922c
Pseudomonas aeruginosa PAO1: PA2045
Synechocystis sp. PCC 6803: ssl0331

[Cross-references]
COG: COG0759
